ATP5MC3
Organism: Homo sapiens
Identifier: P48201
Protein name: ATP synthase F(0) complex subunit C3, mitochondrial

Regulation collected from pathway and interaction resources:
Binding partners, no direction known: ABHD16A [HPRD, SPIKE; PMID 14667819, 17145710]; TMEM31 [HINT, HuRI; PMID 33961781]

Intercellular roles and location: intracellular, transmembrane